Target: HECTD3
Organism: Homo sapiens
Identifier: Q5T447
Protein name: E3 ubiquitin-protein ligase HECTD3

Regulation collected from pathway and interaction resources:
1. BIRC6+RPS27A complex activates HECTD3 [SIGNOR; PMID 34199813]
2. BIRC6+UBA52 complex activates HECTD3 [SIGNOR; PMID 34199813]
3. BIRC6+UBB complex activates HECTD3 [SIGNOR; PMID 34199813]
4. BIRC6+UBC complex activates HECTD3 [SIGNOR; PMID 34199813]
5. MAPK1 (Mitogen-activated protein kinase 1) acts on HECTD3 [PhosphoSite; PMID 28716524]
6. RPS27A+UBE2A complex activates HECTD3 [SIGNOR; PMID 34199813]
7. RPS27A+UBE2B complex activates HECTD3 [SIGNOR; PMID 34199813]
8. RPS27A+UBE2C complex activates HECTD3 [SIGNOR; PMID 34199813]
9. RPS27A+UBE2D1 complex activates HECTD3 [SIGNOR; PMID 34199813]
10. RPS27A+UBE2D2 complex activates HECTD3 [SIGNOR; PMID 34199813]
11. RPS27A+UBE2D3 complex activates HECTD3 [SIGNOR; PMID 34199813]
12. RPS27A+UBE2D4 complex activates HECTD3 [SIGNOR; PMID 34199813]
13. RPS27A+UBE2E1 complex activates HECTD3 [SIGNOR; PMID 34199813]
14. RPS27A+UBE2E2 complex activates HECTD3 [SIGNOR; PMID 34199813]
15. RPS27A+UBE2E3 complex activates HECTD3 [SIGNOR; PMID 34199813]
16. RPS27A+UBE2G1 complex activates HECTD3 [SIGNOR; PMID 34199813]
17. RPS27A+UBE2G2 complex activates HECTD3 [SIGNOR; PMID 34199813]
18. RPS27A+UBE2H complex activates HECTD3 [SIGNOR; PMID 34199813]
19. RPS27A+UBE2I complex activates HECTD3 [SIGNOR; PMID 34199813]
20. RPS27A+UBE2J1 complex activates HECTD3 [SIGNOR; PMID 34199813]
21. RPS27A+UBE2J2 complex activates HECTD3 [SIGNOR; PMID 34199813]
22. RPS27A+UBE2K complex activates HECTD3 [SIGNOR; PMID 34199813]
23. RPS27A+UBE2L3 complex activates HECTD3 [SIGNOR; PMID 34199813]
24. RPS27A+UBE2L5 complex activates HECTD3 [SIGNOR; PMID 34199813]
25. RPS27A+UBE2L6 complex activates HECTD3 [SIGNOR; PMID 34199813]
26. RPS27A+UBE2M complex activates HECTD3 [SIGNOR; PMID 34199813]
27. RPS27A+UBE2N complex activates HECTD3 [SIGNOR; PMID 34199813]
28. RPS27A+UBE2NL complex activates HECTD3 [SIGNOR; PMID 34199813]
29. RPS27A+UBE2Q1 complex activates HECTD3 [SIGNOR; PMID 34199813]
30. RPS27A+UBE2Q2 complex activates HECTD3 [SIGNOR; PMID 34199813]
31. RPS27A+UBE2R2 complex activates HECTD3 [SIGNOR; PMID 34199813]
32. RPS27A+UBE2S complex activates HECTD3 [SIGNOR; PMID 34199813]
33. RPS27A+UBE2T complex activates HECTD3 [SIGNOR; PMID 34199813]
34. RPS27A+UBE2U complex activates HECTD3 [SIGNOR; PMID 34199813]
35. RPS27A+UBE2V1 complex activates HECTD3 [SIGNOR; PMID 34199813]
36. RPS27A+UBE2V2 complex activates HECTD3 [SIGNOR; PMID 34199813]
37. RPS27A+UBE2W complex activates HECTD3 [SIGNOR; PMID 34199813]
38. RPS27A+UBE2Z complex activates HECTD3 [SIGNOR; PMID 34199813]
39. UBA52+UBE2A complex activates HECTD3 [SIGNOR; PMID 34199813]
40. UBA52+UBE2B complex activates HECTD3 [SIGNOR; PMID 34199813]
41. UBA52+UBE2C complex activates HECTD3 [SIGNOR; PMID 34199813]
42. UBA52+UBE2D1 complex activates HECTD3 [SIGNOR; PMID 34199813]
43. UBA52+UBE2D2 complex activates HECTD3 [SIGNOR; PMID 34199813]
44. UBA52+UBE2D3 complex activates HECTD3 [SIGNOR; PMID 34199813]
45. UBA52+UBE2D4 complex activates HECTD3 [SIGNOR; PMID 34199813]
46. UBA52+UBE2E1 complex activates HECTD3 [SIGNOR; PMID 34199813]
47. UBA52+UBE2E2 complex activates HECTD3 [SIGNOR; PMID 34199813]
48. UBA52+UBE2E3 complex activates HECTD3 [SIGNOR; PMID 34199813]
49. UBA52+UBE2G1 complex activates HECTD3 [SIGNOR; PMID 34199813]
50. UBA52+UBE2G2 complex activates HECTD3 [SIGNOR; PMID 34199813]
51. UBA52+UBE2H complex activates HECTD3 [SIGNOR; PMID 34199813]
52. UBA52+UBE2I complex activates HECTD3 [SIGNOR; PMID 34199813]
53. UBA52+UBE2J1 complex activates HECTD3 [SIGNOR; PMID 34199813]
54. UBA52+UBE2J2 complex activates HECTD3 [SIGNOR; PMID 34199813]
55. UBA52+UBE2K complex activates HECTD3 [SIGNOR; PMID 34199813]
56. UBA52+UBE2L3 complex activates HECTD3 [SIGNOR; PMID 34199813]
57. UBA52+UBE2L5 complex activates HECTD3 [SIGNOR; PMID 34199813]
58. UBA52+UBE2L6 complex activates HECTD3 [SIGNOR; PMID 34199813]
59. UBA52+UBE2M complex activates HECTD3 [SIGNOR; PMID 34199813]
60. UBA52+UBE2N complex activates HECTD3 [SIGNOR; PMID 34199813]
61. UBA52+UBE2NL complex activates HECTD3 [SIGNOR; PMID 34199813]
62. UBA52+UBE2Q1 complex activates HECTD3 [SIGNOR; PMID 34199813]
63. UBA52+UBE2Q2 complex activates HECTD3 [SIGNOR; PMID 34199813]
64. UBA52+UBE2R2 complex activates HECTD3 [SIGNOR; PMID 34199813]
65. UBA52+UBE2S complex activates HECTD3 [SIGNOR; PMID 34199813]
66. UBA52+UBE2T complex activates HECTD3 [SIGNOR; PMID 34199813]
67. UBA52+UBE2U complex activates HECTD3 [SIGNOR; PMID 34199813]
68. UBA52+UBE2V1 complex activates HECTD3 [SIGNOR; PMID 34199813]
69. UBA52+UBE2V2 complex activates HECTD3 [SIGNOR; PMID 34199813]
70. UBA52+UBE2W complex activates HECTD3 [SIGNOR; PMID 34199813]
71. UBA52+UBE2Z complex activates HECTD3 [SIGNOR; PMID 34199813]
72. UBB+UBE2A complex activates HECTD3 [SIGNOR; PMID 34199813]
73. UBB+UBE2B complex activates HECTD3 [SIGNOR; PMID 34199813]
74. UBB+UBE2C complex activates HECTD3 [SIGNOR; PMID 34199813]
75. UBB+UBE2D1 complex activates HECTD3 [SIGNOR; PMID 34199813]
76. UBB+UBE2D2 complex activates HECTD3 [SIGNOR; PMID 34199813]
77. UBB+UBE2D3 complex activates HECTD3 [SIGNOR; PMID 34199813]
78. UBB+UBE2D4 complex activates HECTD3 [SIGNOR; PMID 34199813]
79. UBB+UBE2E1 complex activates HECTD3 [SIGNOR; PMID 34199813]
80. UBB+UBE2E2 complex activates HECTD3 [SIGNOR; PMID 34199813]
81. UBB+UBE2E3 complex activates HECTD3 [SIGNOR; PMID 34199813]
82. UBB+UBE2G1 complex activates HECTD3 [SIGNOR; PMID 34199813]
83. UBB+UBE2G2 complex activates HECTD3 [SIGNOR; PMID 34199813]
84. UBB+UBE2H complex activates HECTD3 [SIGNOR; PMID 34199813]
85. UBB+UBE2I complex activates HECTD3 [SIGNOR; PMID 34199813]
86. UBB+UBE2J1 complex activates HECTD3 [SIGNOR; PMID 34199813]
87. UBB+UBE2J2 complex activates HECTD3 [SIGNOR; PMID 34199813]
88. UBB+UBE2K complex activates HECTD3 [SIGNOR; PMID 34199813]
89. UBB+UBE2L3 complex activates HECTD3 [SIGNOR; PMID 34199813]
90. UBB+UBE2L5 complex activates HECTD3 [SIGNOR; PMID 34199813]
91. UBB+UBE2L6 complex activates HECTD3 [SIGNOR; PMID 34199813]
92. UBB+UBE2M complex activates HECTD3 [SIGNOR; PMID 34199813]
93. UBB+UBE2N complex activates HECTD3 [SIGNOR; PMID 34199813]
94. UBB+UBE2NL complex activates HECTD3 [SIGNOR; PMID 34199813]
95. UBB+UBE2Q1 complex activates HECTD3 [SIGNOR; PMID 34199813]
96. UBB+UBE2Q2 complex activates HECTD3 [SIGNOR; PMID 34199813]
97. UBB+UBE2R2 complex activates HECTD3 [SIGNOR; PMID 34199813]
98. UBB+UBE2S complex activates HECTD3 [SIGNOR; PMID 34199813]
99. UBB+UBE2T complex activates HECTD3 [SIGNOR; PMID 34199813]
100. UBB+UBE2U complex activates HECTD3 [SIGNOR; PMID 34199813]
101. UBB+UBE2V1 complex activates HECTD3 [SIGNOR; PMID 34199813]
102. UBB+UBE2V2 complex activates HECTD3 [SIGNOR; PMID 34199813]
103. UBB+UBE2W complex activates HECTD3 [SIGNOR; PMID 34199813]
104. UBB+UBE2Z complex activates HECTD3 [SIGNOR; PMID 34199813]
105. UBC+UBE2A complex activates HECTD3 [SIGNOR; PMID 34199813]
106. UBC+UBE2B complex activates HECTD3 [SIGNOR; PMID 34199813]
107. UBC+UBE2C complex activates HECTD3 [SIGNOR; PMID 34199813]
108. UBC+UBE2D1 complex activates HECTD3 [SIGNOR; PMID 34199813]
109. UBC+UBE2D2 complex activates HECTD3 [SIGNOR; PMID 34199813]
110. UBC+UBE2D3 complex activates HECTD3 [SIGNOR; PMID 34199813]
111. UBC+UBE2D4 complex activates HECTD3 [SIGNOR; PMID 34199813]
112. UBC+UBE2E1 complex activates HECTD3 [SIGNOR; PMID 34199813]
113. UBC+UBE2E2 complex activates HECTD3 [SIGNOR; PMID 34199813]
114. UBC+UBE2E3 complex activates HECTD3 [SIGNOR; PMID 34199813]
115. UBC+UBE2G1 complex activates HECTD3 [SIGNOR; PMID 34199813]
116. UBC+UBE2G2 complex activates HECTD3 [SIGNOR; PMID 34199813]
117. UBC+UBE2H complex activates HECTD3 [SIGNOR; PMID 34199813]
118. UBC+UBE2I complex activates HECTD3 [SIGNOR; PMID 34199813]
119. UBC+UBE2J1 complex activates HECTD3 [SIGNOR; PMID 34199813]
120. UBC+UBE2J2 complex activates HECTD3 [SIGNOR; PMID 34199813]
121. UBC+UBE2K complex activates HECTD3 [SIGNOR; PMID 34199813]
122. UBC+UBE2L3 complex activates HECTD3 [SIGNOR; PMID 34199813]
123. UBC+UBE2L5 complex activates HECTD3 [SIGNOR; PMID 34199813]
124. UBC+UBE2L6 complex activates HECTD3 [SIGNOR; PMID 34199813]
125. UBC+UBE2M complex activates HECTD3 [SIGNOR; PMID 34199813]
126. UBC+UBE2N complex activates HECTD3 [SIGNOR; PMID 34199813]
127. UBC+UBE2NL complex activates HECTD3 [SIGNOR; PMID 34199813]
128. UBC+UBE2Q1 complex activates HECTD3 [SIGNOR; PMID 34199813]
129. UBC+UBE2Q2 complex activates HECTD3 [SIGNOR; PMID 34199813]
130. UBC+UBE2R2 complex activates HECTD3 [SIGNOR; PMID 34199813]
131. UBC+UBE2S complex activates HECTD3 [SIGNOR; PMID 34199813]
132. UBC+UBE2T complex activates HECTD3 [SIGNOR; PMID 34199813]
133. UBC+UBE2U complex activates HECTD3 [SIGNOR; PMID 34199813]
134. UBC+UBE2V1 complex activates HECTD3 [SIGNOR; PMID 34199813]
135. UBC+UBE2V2 complex activates HECTD3 [SIGNOR; PMID 34199813]
136. UBC+UBE2W complex activates HECTD3 [SIGNOR; PMID 34199813]
137. UBC+UBE2Z complex activates HECTD3 [SIGNOR; PMID 34199813]
138. Signalling regulators without a cited paper, each activates HECTD3: CDC14B [Wang]
139. FOXP3 (Forkhead box protein P3) regulates transcription of HECTD3 [HTRIdb; PMID 20554955]
140. Phosphorylation at Thr157 by MAPK1 [PhosphoSite]

Intercellular roles and location: intracellular